Polypeptide chain elongation in Rhizobium leguminosarum bv. trifolii (strain WSM2304)

Class: Protein biosynthesis

Member: Elongation factor P, gene efp (Rleg2_3799), UniProt B5ZU68
  Location: Cytoplasm
  Function: Involved in peptide bond synthesis. Stimulates efficient translation and peptide-bond synthesis on native or reconstituted 70S ribosomes in vitro. Probably functions indirectly by altering the affinity of the ribosome for aminoacyl-tRNA, thus increasing their reactivity as acceptors for peptidyl transferase.
  Evidence for the pathway: by sequence model
